Organism: Homo sapiens

Regulation collected from pathway and interaction resources:
STK4 (Serine/threonine-protein kinase 4) inhibits [this gene product] [HPRD, IntAct, Lit-BM-17, PhosphoSite, SIGNOR, Sparser, iPTMnet, phosphoELM; PMID 23386615, 11986303, 16376335, 26150388, 23985272, 30678096]
CDK1 (Cyclin-dependent kinase 1) inhibits [this gene product] [PhosphoSite, REACH, SIGNOR, Sparser, dbPTM, iPTMnet, phosphoELM; PMID 11986303, 19923889, 30678096]
ABL1 (Tyrosine-protein kinase ABL1) inhibits [this gene product] [DOMINO, Lit-BM-17, SIGNOR; PMID 17352427, 20178744]
NFE2L2 (Nuclear factor erythroid 2-related factor 2) activates [this gene product] [ACSN, SPIKE; PMID 10821856, 15289456]
PBK (Lymphokine-activated killer T-cell-originated protein kinase) activates [this gene product] [PhosphoSite, REACH, RLIMS-P, SIGNOR, Sparser, iPTMnet; PMID 20647304, 30678096]
RIPK3 (Receptor-interacting serine/threonine-protein kinase 3) acts on [this gene product] [PhosphoPoint, SPIKE; PMID 14743216, 17145710]
CDK2 (Cyclin-dependent kinase 2) inhibits [this gene product] [SIGNOR, iPTMnet; PMID 11986303]
CDK4 (Cyclin-dependent kinase 4) inhibits (majority of sources) or activates [this gene product] [PhosphoNetworks, SIGNOR, Wang, iPTMnet; PMID 11986303]
CDK6 (Cyclin-dependent kinase 6) inhibits [this gene product] [SIGNOR, iPTMnet; PMID 11986303]
LCK (Tyrosine-protein kinase Lck) inhibits [this gene product] [HPRD, PhosphoSite, SIGNOR, iPTMnet, phosphoELM; PMID 20178744]
Signalling regulators without a cited paper, each activates [this gene product]: RAF1 [Wang]
FOSB+JUN complex induces transcription of [this gene product] [ExTRI, NTNU.Curated; PMID 12960165]
FOSB+JUNB complex induces transcription of [this gene product] [ExTRI, NTNU.Curated; PMID 12960165]
FOSB+JUND complex induces transcription of [this gene product] [ExTRI, NTNU.Curated; PMID 12960165]
FOSL1+JUN complex induces transcription of [this gene product] [ExTRI, NTNU.Curated; PMID 12960165]
FOSL1+JUNB complex induces transcription of [this gene product] [ExTRI, NTNU.Curated; PMID 12960165]
FOSL1+JUND complex induces transcription of [this gene product] [ExTRI, NTNU.Curated; PMID 12960165]
FOSL2+JUN complex induces transcription of [this gene product] [ExTRI, NTNU.Curated; PMID 12960165]
FOSL2+JUNB complex induces transcription of [this gene product] [ExTRI, NTNU.Curated; PMID 12960165]
FOSL2+JUND complex induces transcription of [this gene product] [ExTRI, NTNU.Curated; PMID 12960165]
FOS+JUN complex induces transcription of [this gene product] [ExTRI, NTNU.Curated; PMID 12960165]
FOS+JUNB complex induces transcription of [this gene product] [ExTRI, NTNU.Curated; PMID 12960165]
FOS+JUND complex induces transcription of [this gene product] [ExTRI, NTNU.Curated; PMID 12960165]
FOXP3 (Forkhead box protein P3) regulates transcription of [this gene product] [HTRIdb; PMID 20554955]
JUN complex induces transcription of [this gene product] [ExTRI, NTNU.Curated; PMID 12960165]
JUN (Transcription factor Jun) induces transcription of [this gene product] [ExTRI, NTNU.Curated; PMID 12960165]
JUNB complex induces transcription of [this gene product] [ExTRI, NTNU.Curated; PMID 12960165]
JUNB+JUND complex induces transcription of [this gene product] [ExTRI, NTNU.Curated; PMID 12960165]
JUND complex induces transcription of [this gene product] [ExTRI, NTNU.Curated; PMID 12960165]
JUN+JUNB complex induces transcription of [this gene product] [ExTRI, NTNU.Curated; PMID 12960165]
JUN+JUND complex induces transcription of [this gene product] [ExTRI, NTNU.Curated; PMID 12960165]
hsa-miR-510-5p targets the mRNA of [this gene product] [miRTarBase; PMID 23971998]
Phosphorylation at Thr18 by STK4 [PhosphoSite, SIGNOR; PMID 23386615]
Phosphorylation at Ser32 by PBK [PhosphoSite, REACH, RLIMS-P, SIGNOR, Sparser; PMID 20647304, 30678096]
Phosphorylation at Thr90 by CDK1 [KEA, PhosphoSite, REACH, SIGNOR, Sparser, dbPTM, phosphoELM; PMID 11986303, 19923889, 30678096]; STK4 [PhosphoSite, SIGNOR, Sparser, phosphoELM; PMID 30678096, 23386615]; CDK4 [PhosphoNetworks, SIGNOR; PMID 11986303]; CDK2 [SIGNOR; PMID 11986303]; CDK6 [SIGNOR; PMID 11986303]
Phosphorylation at Thr183 by STK4 [HPRD, PhosphoSite, SIGNOR, Sparser, phosphoELM; PMID 23985272, 23386615]
Phosphorylation at Tyr194 by LCK [HPRD, PhosphoSite, phosphoELM]
Binding partners, no direction known: GAPDH [HPRD, SPIKE; PMID 16169070, 16713569]; IRF3 [HPRD, SPIKE; PMID 16189514]; MYC [HINT, HPRD; PMID 12196529]; [this gene product] [BioGRID, DIP, HINT, HPRD; PMID 33011678, 18172504, 16376335, 19812042, 29339092, 34208049, 36732502, 9388242]; PRDX4 [HINT, HPRD, Lit-BM-17, SPIKE; PMID 33961781, 9388242, 21988832, 16189514]; PTEN [HINT, IntAct; PMID 19369943, 26561776]; SRXN1 [DIP, HINT, IntAct; PMID 18172504, 19812042, 34208049]; TXN [BioGRID, Lit-BM-17, SPIKE; PMID 33338048, 10843682, 17557078]

Intercellular roles and location: ecm, extracellular, intracellular
NetPath pathways: Androgen receptor (AR)
SignaLink pathways: Receptor tyrosine kinase

Target: PRDX1
Identifier: Q06830
Protein name: Peroxiredoxin-1